Pathway figure: JAK/STAT signaling and targeted inhibitors
Paper: Hepatocellular carcinoma: signaling pathways, targeted therapy, and immunotherapy. Xiaoting Luo, et al. MedComm (2020). 2024 Feb;5(2). PMC10838672, F5
Candidate Homo sapiens genes, from OCR of the figure and alias matching: JAK1, JAK2, JAK3, TYK2, STAT1, STAT4, STAT3, STAT5A, STAT6, STAT5B, STAT2

Caption: Schematic of JAK/STAT signaling and targeted inhibitors. The JAK/STAT signaling pathways regulate gene expression and cell physiological functions such as cell proliferation, differentiation, cell metabolism, and immune response. Currently developed inhibitors mainly target JAK1‐3, TYK2, and STAT3. JAK, Janus‐kinase; STAT, signal transducer activator of transcription; SOCS, suppressor of cytokine signaling; TYK2, tyrosine kinase 2
